# RU 24969
Type: synthetic organic

Targets:
5-HT1A receptor [HTR1A] (agonist, full agonist; pKi 9.0; human; PMID 9760039)
5-HT1B receptor [HTR1B] (agonist, full agonist; pKi 8.1; human; PMID 1557407)
5-HT1D receptor [HTR1D] (agonist, full agonist; pKi 7.7; human; PMID 1652050)
5-HT2A receptor [HTR2A] (agonist, full agonist; pKi 6.9; human; PMID 15322733)
5-HT2B receptor [Htr2b] (agonist, full agonist; pKi 7.8; rat; PMID 8450835)
5-HT2B receptor [HTR2B] (agonist, full agonist; pKi 6.9; human; PMID 15322733)
5-HT2C receptor [HTR2C] (agonist, full agonist; pKi 6.8; human; PMID 15322733)
5-HT5A receptor [HTR5A] (agonist, full agonist; pKi 6.0; human; PMID 7988681)
5-HT5A receptor [Htr5a] (agonist, full agonist; pKi 6.5; mouse; PMID 8450829)
5-HT6 receptor [HTR6] (agonist, full agonist; pKi 6.2; human; PMID 8522988)
5-HT7 receptor [Htr7] (agonist, full agonist; pKi 6.9; mouse; PMID 8394987)